A KEGG ortholog group

Functional classification
- KEGG Orthology (KO) > Brite Hierarchies > Protein families: signaling and cellular processes > Prokaryotic defense system
- Enzymes > 2. Transferases > 2.1  Transferring one-carbon groups > 2.1.1  Methyltransferases > 2.1.1.113  this ortholog
- Prokaryotic defense system > Restriction and modification system (R-M system) > Type II R-M system > DNA methyltransferases

This ortholog is site-specific DNA-methyltransferase (cytosine-N4-specific).
KEGG ortholog K00590
EC: 2.1.1.113

Cross-references
- COG: COG0863
- GO: 0015667

References
- O'Gara M et al. Expression, purification, mass spectrometry, crystallization and multiwavelength anomalous diffraction of selenomethionyl PvuII DNA methyltransferase (cytosine-N4-specific). Eur J Biochem 247:1009-18 (1997) PMID:9288926
- Klimasauskas S et al. Sequence motifs characteristic of DNA[cytosine-N4]methyltransferases: similarity to adenine and cytosine-C5 DNA-methylases. Nucleic Acids Res 17:9823-32 (1989) PMID:2690010
